APOOL: innate immunity interactions
Curated in InnateDB. Organism: Homo sapiens.

RNF2 interacts with APOOL (physical association). coimmunoprecipitation, epithelial cell, prostate gland, PMID 24457600; affinity chromatography technology, PMID 24457600